Pathway figure: Betaine as a Functional Ingredient: Metabolism, Health-Promoting Attributes, Food Sources, Applications and Analysis Methods
Paper: Betaine as a Functional Ingredient: Metabolism, Health-Promoting Attributes, Food Sources, Applications and Analysis Methods. Dejan Dobrijević, et al. Molecules. 2023 Jun;28(12). PMC10302777, F2
Text mining of the figure suggests these Homo sapiens genes: CBS, MTHFR, BHMT, HLA-DRB1

Caption: Methionine metabolic pathway [53]
